Enzyme class EC 1.6.8.-: Oxidoreductases > Acting on NADH or NADPH > With a flavin as acceptor

Members:

- EC 1.6.8.1: Transferred entry: 1.5.1.38 (FMN reductase (NADPH)), 1.5.1.39 (FMN reductase [NAD(P)H]) and 1.5.1.41 (riboflavin reductase [NAD(P)H])
- EC 1.6.8.2: Transferred entry: 1.5.1.30 (flavin reductase (NADPH))
